Organism: Photobacterium profundum (strain SS9)

Sub-pathway: L-valine from pyruvate
Step 2 of 4: Ketol-acid reductoisomerase (NADP(+)), gene ilvC (PBPRA0085), UniProt Q6LVZ5, EC 1.1.1.86
  (2R)-2,3-dihydroxy-3-methylbutanoate + NADP(+) = (2S)-2-acetolactate + NADPH + H(+) [RHEA:22068]
  (2R,3R)-2,3-dihydroxy-3-methylpentanoate + NADP(+) = (S)-2-ethyl-2-hydroxy-3-oxobutanoate + NADPH + H(+) [RHEA:13493]
  Cofactors: Mg(2+)
  Function: Involved in the biosynthesis of branched-chain amino acids (BCAA). Catalyzes an alkyl-migration followed by a ketol-acid reduction of (S)-2-acetolactate (S2AL) to yield (R)-2,3-dihydroxy-isovalerate. In the isomerase reaction, S2AL is rearranged via a Mg-dependent methyl migration to produce 3-hydroxy-3-methyl-2-ketobutyrate (HMKB). In the reductase reaction, this 2-ketoacid undergoes a metal-dependent reduction by NADPH to yield (R)-2,3-dihydroxy-isovalerate.
  Evidence for the pathway: by sequence model
Step 3 of 4: Dihydroxy-acid dehydratase, gene ilvD (PBPRA3595), UniProt Q6LLH7, EC 4.2.1.9
  (2R)-2,3-dihydroxy-3-methylbutanoate => 3-methyl-2-oxobutanoate + H2O [RHEA:24809]
  (2R,3R)-2,3-dihydroxy-3-methylpentanoate => (S)-3-methyl-2-oxopentanoate + H2O [RHEA:27694]
  Cofactors: [2Fe-2S] cluster, Mg(2+)
  Evidence for the pathway: by sequence model

Pathway: L-valine biosynthesis (amino-acid biosynthesis) in Photobacterium profundum (strain SS9).
